MNXR119925: reaction in the MetaNetX namespace

Reaction: 20-dihydro-chaetoglobosin A (MNXM1104975) + 2 an oxidized flavin (MNXM729100) + 2 H2O (WATER) = prochaetoglobosin IV (MNXM1105044) + 2 a reduced flavin (MNXM728238) + 2 O2 (MNXM735438)
Not balanced or not checked.
Compounds:
- 20-dihydro-chaetoglobosin A (MNXM1104975; metacycM:CPD-17432), C32H38N2O5, charge 0, SMILES C/C1=C\[C@@H](C)C/C=C/[C@H]2[C@@H]3O[C@]3(C)[C@@H](C)[C@H]3[C@H](CC4=CNC5=CC=CC=C45)NC(=O)[C@]32C(=O)/C=C/[C@H](O)[C@@H]1O
- an oxidized flavin (MNXM729100; chebi:60531), C12H8N4O2*, charge -1, SMILES [*]N1C2=CC(C)=C(C)C=C2N=C2C(=O)[N-]C(=O)N=C21
- H2O (WATER; mnx:WATER), H2O, charge 0, SMILES [H]O[H]
- prochaetoglobosin IV (MNXM1105044; metacycM:CPD-17431), C32H38N2O3, charge 0, SMILES C/C1=C\[C@@H](C)C/C=C/[C@H]2[C@@H]3O[C@]3(C)[C@@H](C)[C@H]3[C@H](CC4=CNC5=CC=CC=C45)NC(=O)[C@]32C(=O)/C=C/CC1
- a reduced flavin (MNXM728238; chebi:62787), C12H11N4O2*, charge 0, SMILES [*]N1C2=CC(C)=C(C)C=C2NC2=C1NC(=O)NC2=O
- O2 (MNXM735438; chebi:15379), O2, charge 0, SMILES O=O
EC numbers: 1.14.14

The same reaction in each source database:
- MetaCyc RXN-16186: prochaetoglobosin IV + 2 dioxygen + 2 a reduced [NADPH-hemoprotein reductase] => 20-dihydro-chaetoglobosin A + 2 an oxidized [NADPH-hemoprotein reductase] + 2 H2O
